MNXR190360: nicotine 6-hydroxylase

Reaction: AH2 + (R)-6-hydroxynicotine = A + (R)-nicotine + H2O
Not balanced or not checked.
EC numbers: 1.5.99.4 (nicotine 6-hydroxylase)

The same reaction in each source database:
- Rhea 42352: (R)-nicotine + A + H2O = (R)-6-hydroxynicotine + AH2
